RalBP1-CDC2-CCNB1 complex

Organism: Homo sapiens

Subunits
G2/mitotic-specific cyclin-B1 (CCNB1, UniProt P14635). Essential for the control of the cell cycle at the G2/M (mitosis) transition.
Cell division protein kinase 1 (CDK1, UniProt P06493), EC 2.7.11.22; 2.7.11.23. Plays a key role in the control of the eukaryotic cell cycle. It is required in higher cells for entry into S-phase and mitosis. p34 is a component of the kinase complex that phosphorylates the repetitive C-terminus of RNA polymerase II
RalA-binding protein 1 (RALBP1, UniProt Q15311). Can activate specifically hydrolysis of GTP bound to RAC1 and CDC42, but not RALA. Mediates ATP-dependent transport of S-(2,4-dinitrophenyl)-glutathione (DNP-SG) and doxorubicin (DOX) and is the major ATP-dependent transporter of glutathione conjugates of electrophiles (GS-E) and DOX in erythrocytes. Can catalyze transport of glutathione conjugates and xenobiotics, and may contribute to the multidrug resistance phenomenon. Serves as a scaffold protein that brings together proteins forming an endocytotic complex during interphase and also with CDK1 to switch off endocytosis, One of its substrates would be EPN1/Epsin